Pathway figure: Pathways of sphingolipid degradation and synthesis
Paper: Dual Functions of the Trans-2-Enoyl-CoA Reductase TER in the Sphingosine 1-Phosphate Metabolic Pathway and in Fatty Acid Elongation. Takeshi Wakashima, et al. J Biol Chem. 2014 Sep 5;289(36):24736-24748. PMC4155643, FIGURE 1
Possible Homo sapiens genes, matched automatically to the figure's text: ACSL3, ACSL5, ACSL4, ACSL6, ACSL1, ASAH1, ASAH2, ACER2, ACER1, ACER3, SPHK2, SPHK1, ALDH3A2, ELOVL6, ELOVL2, ELOVL7, ELOVL3, ELOVL4, ELOVL5, ELOVL1, CERS6, CERS2, CERS3, CERS1, CERS4, CERS5, HACD4, HACD2, HACD1, HACD3

Caption: The pathways of sphingolipid degradation and synthesis. A, sphingolipid degradation pathway and involved enzymes. Complex sphingolipids are degraded to SPH by lysosomal degrading enzymes. After SPH is phosphorylated, the resulting S1P is metabolized to palmitoyl-CoA via the S1P metabolic pathway. In this pathway, S1P is first cleaved to trans-2-hexadecenal and phosphoethanolamine. Trans-2-hexadecenal is then oxidized to trans-2-hexadecenoic acid, followed by CoA addition. The produced trans-2-hexadecenoyl-CoA is finally saturated to palmitoyl-CoA by a trans-2-enoyl-CoA reductase (dashed box; subject of this study). The corresponding enzyme was unknown at the beginning of this study but identified as TER in the process. Palmitoyl-CoA is mainly active in glycerophospholipid synthesis, but may to some extent be metabolized to other lipids or degraded via β-oxidation. B, pathways of sphingolipid biosynthesis and FA elongation, and enzymes involved in each step. In the de novo sphingolipid biosynthetic pathway, palmitoyl-CoA and serine are condensed to 3-ketodihydrosphingosine (KDS), which is then reduced to DHS. DHS reacts with acyl-CoA to generate dihydroceramide. Acyl-CoA with ≥C18 is produced through FA elongation cycle. The last step of FA elongation cycle (dashed box) is catalyzed by the trans-2-enoyl-CoA reductase TER. The LCB moiety of dihydroceramide is converted from DHS to SPH by introducing a trans double bond between C4 and C5 to produce ceramide. Ceramide is converted to complex sphingolipids by receiving phosphocholine (sphingomyelin) or sugars (glycosphingolipids). The simplest glycosphingolipids are the monohexosylceramides glucosylceramide and galactosylceramide, which contain one glucose and one galactose residue, respectively. The addition of galactose to the glucose residue of glucosylceramide creates lactosylceramide. More than 100 glycosphingolipids originate from lactosylceramide, including globo-series Gb3 and Gb4 and ganglio-series GM3.
